Eldelumab (USAN/INN)
KEGG drug D10404

Properties
* Formula: C6502H10024N1736O2026S48
* Exact mass: 146376.1310
* Mol weight: 146466.79
* Type: Peptide Monoclonal antibody
* Sequence: (Heavy chain) QMQLVESGGG VVQPGRSLRL SCTASGFTFS NNGMHWVRQA PGKGLEWVAV IWFDGMNKFY VDSVKGRFTI SRDNSKNTLY LEMNSLRAED TAIYYCAREG DGSGIYYYYG MDVWGQGTTV TVSSASTKGP SVFPLAPSSK STSGGTAALG CLVKDYFPEP VTVSWNSGAL TSGVHTFPAV LQSSGLYSLS SVVTVPSSSL GTQTYICNVN HKPSNTKVDK RVEPKSCDKT HTCPPCPAPE LLGGPSVFLF PPKPKDTLMI SRTPEVTCVV VDVSHEDPEV KFNWYVDGVE VHNAKTKPRE EQYNSTYRVV SVLTVLHQDW LNGKEYKCKV SNKALPAPIE KTISKAKGQP REPQVYTLPP SREEMTKNQV SLTCLVKGFY PSDIAVEWES NGQPENNYKT TPPVLDSDGS FFLYSKLTVD KSRWQQGNVF SCSVMHEALH NHYTQKSLSL SPG (Light chain) EIVLTQSPGT LSLSPGERAT LSCRASQSVS SSYLAWYQQK PGQAPRLLIY GASSRATGIP DRFSGSGSGT DFTLTISRLE PEDFAVYYCQ QYGSSPIFTF GPGTKVDIKR TVAAPSVFIF PPSDEQLKSG TASVVCLLNN FYPREAKVQW KVDNALQSGN SQESVTEQDS KDSTYSLSST LTLSKADYEK HKVYACEVTH QGLSSPVTKS FNRGEC (Disulfide bridge: H22-H96, H151-H207, H227-L216, H233-H'233, H236-H'236, H268-H328, H374-H432, H'22-H'96, H'151-H'207, H'227-L'216, H'268-H'328, H'374-H'432, L23-L89, L136-L196, L'23-L'89, L'136-L'196; Modified residue: H1, H'1 Q=pyroglutamic acid; Glycosylation site: H304, H'304)

Efficacy
* Anti-inflammatory, Anti-CXCL10 antibody

Targets
* CXCL10

Classification
* Target-based classification of drugs > Signaling molecules and receptors > Cytokines > Chemokines > CXCL10

Comment
* Treatment of Crohn's disease, ulcerative colitis, and other autoimmune diseases

Cross-references
* CAS: 946414-98-8
* PubChem: 172232497
